Reaction: PMF (MNXM01) [side 1] + Methionyl-Histidyl-Lysine (MNXM744797) [side 1] = PMF (MNXM01) [side 2] + Methionyl-Histidyl-Lysine (MNXM744797) [side 2]
Mass and charge balanced. Transport between compartments.

The same reaction in each source database:
- BiGG: H+ [cytosol] + Methionyl-Histidyl-Lysine [cytosol] = H+ [extracellular] + Methionyl-Histidyl-Lysine [extracellular]
- VMH: h [extracellular] + Methionyl-Histidyl-Lysine [extracellular] => h [cytosol] + Methionyl-Histidyl-Lysine [cytosol]

Names: Transport of MetHisLys, Extracellular

Source identifiers: BiGG METHISLYSt, VMH METHISLYSt
MetaNetX MNXR159598
